Organism: Shewanella woodyi (strain ATCC 51908 / MS32)

Sub-pathway: pyridoxal 5'-phosphate from pyridoxamine 5'-phosphate
Step 1 of 1: Pyridoxine/pyridoxamine 5'-phosphate oxidase, gene pdxH (Swoo_2060), UniProt B1KRD7, EC 1.4.3.5
  pyridoxamine 5'-phosphate + O2 + H2O = pyridoxal 5'-phosphate + H2O2 + NH4(+) [RHEA:15817]
  pyridoxine 5'-phosphate + O2 = pyridoxal 5'-phosphate + H2O2 [RHEA:15149]
  Cofactors: FMN
  Evidence for the pathway: by sequence model

Sub-pathway: pyridoxal 5'-phosphate from pyridoxine 5'-phosphate
Step 1 of 1: Pyridoxine/pyridoxamine 5'-phosphate oxidase, gene pdxH (Swoo_2060), UniProt B1KRD7, EC 1.4.3.5
  pyridoxamine 5'-phosphate + O2 + H2O = pyridoxal 5'-phosphate + H2O2 + NH4(+) [RHEA:15817]
  pyridoxine 5'-phosphate + O2 = pyridoxal 5'-phosphate + H2O2 [RHEA:15149]
  Cofactors: FMN
  Evidence for the pathway: by sequence model

Pathway: pyridoxal 5'-phosphate salvage (cofactor metabolism) in Shewanella woodyi (strain ATCC 51908 / MS32).
